Reaction: NADH (MNXM10) + progesterone (MNXM730474) = 20alpha-Hydroxyprogesterone (MNXM730817) + NAD(+) (MNXM8)
Not balanced or not checked.
Compounds:
- NADH (MNXM10; chebi:57945), C21H27N7O14P2, charge -2, SMILES NC(=O)C1=CN([C@@H]2O[C@H](COP(=O)([O-])OP(=O)([O-])OC[C@H]3O[C@@H](N4C=NC5=C4N=CN=C5N)[C@H](O)[C@@H]3O)[C@@H](O)[C@H]2O)C=CC1
- progesterone (MNXM730474; chebi:17026), C21H30O2, charge 0, SMILES CC(=O)[C@H]1CC[C@H]2[C@@H]3CCC4=CC(=O)CC[C@]4(C)[C@H]3CC[C@]12C
- 20alpha-Hydroxyprogesterone (MNXM730817; seedM:cpd02499)
- NAD(+) (MNXM8; chebi:57540), C21H26N7O14P2, charge -1, SMILES NC(=O)C1=CC=C[N+]([C@@H]2O[C@H](COP(=O)([O-])OP(=O)([O-])OC[C@H]3O[C@@H](N4C=NC5=C4N=CN=C5N)[C@H](O)[C@@H]3O)[C@@H](O)[C@H]2O)=C1

The same reaction in each source database:
- ModelSEED: NADH + H+ + Progesterone = NAD + 20alpha-Hydroxyprogesterone

Names: 20alpha-Hydroxy-4-pregnen-3-one:NAD+ 20-oxidoreductase; R02207; 20alpha-hydroxysteroid dehydrogenase
EC numbers: 1.1.1.149 (20alpha-hydroxysteroid dehydrogenase)
Source identifiers: ModelSEED rxn01582
MetaNetX MNXR147560
